HDAC7: innate immunity interactions
Curated in InnateDB. Organism: Homo sapiens.

- Cleavage reaction involving HDAC7 and CASP3 (cleavage; CASP3 as enzyme, HDAC7 as enzyme target). protease assay, PMID 18458084
- Cleavage reaction involving HDAC7 and CASP6 (cleavage; CASP6 as enzyme, HDAC7 as enzyme target). protease assay, PMID 18458084
- Cleavage reaction involving HDAC7 and CASP7 (cleavage; CASP7 as enzyme, HDAC7 as enzyme target). protease assay, PMID 18458084
- Cleavage reaction involving HDAC7 and CASP8 (cleavage; CASP8 as enzyme, HDAC7 as enzyme target). protease assay, PMID 18458084
- Cleavage reaction involving HDAC7 and CASP9 (cleavage; CASP9 as enzyme, HDAC7 as enzyme target). protease assay, PMID 18458084
- Complex of 3 interactors (physical association). anti tag coimmunoprecipitation, fibroblast, kidney, PMID 16260608